Organism: Aspergillus terreus NIH2624
Core enzymes: NR-PKS, NRPS-like

Genes, in cluster order
- ATEG_03629 (EAU35431.1): polyketide synthase ATEG_03629
- ATEG_03630 (EAU35432.1): NRPS-like carboxylic acid reductase ATEG_03630
- ATEG_03631 (EAU35433.1): cytochrome P450 monooxygenase ATEG_03631
- ATEG_03632 (EAU35434.1): short-chain dehydrogenase/reductase ATEG_03632
- ATEG_03633 (EAU35435.1): major facilitator superfamily transporter ATEG_03633
- ATEG_03634 (EAU35436.1): short-chain dehydrogenase/reductase ATEG_03634
- ATEG_03635 (EAU35437.1): conserved hypothetical protein ATEG_03635
- ATEG_03636 (EAU35438.1): conserved hypothetical protein ATEG_03636
- ATEG_03637 (EAU35439.1): transcription factor ATEG_03637
- ATEG_03638 (EAU35440.1): transcription factor ATEG_03638

References: PMID 31908094, doi:10.1002/anie.201915514

The cluster makes azasperpyranone A (FunBGCs FBGC00207).